# KRAS
Organism: Homo sapiens

Complexes listed under this subunit:
- KRAS x4, PLAAT3 [PDB; PDB:7c41]
- RGL2 x2, KRAS x2 [PDB; PDB:8b69]
- A0A6B7HGG7, KRAS [PDB; PDB:9o55]
- KRAS, APOA1 x2, ARAF [PDB; PDB:2mse]
- KRAS, RGL1 [PDB; PDB:7scw, PDB:7scx]
- KRAS, PIK3CA [PDB; PDB:9c15, PDB:9cmv]
- KRAS x2, NF1 x2 [PDB; PDB:6ob2, PDB:6ob3]
- KRAS, NF1, SPRED1 [PDB; PDB:6v65, PDB:6v6f]
- KRAS, APOA1 x2, RAF1 [PDB; PDB:6ptw, PDB:6pts]
- KRAS x2, MAPKAP1 x2 [PDB; PDB:7lc2, PDB:7vvb, PDB:7lc1]
- KRAS x6 [PDB; PDB:5vq6, PDB:8stm, PDB:4lyh, PDB:4m1s, PDB:5kyk, PDB:5v71, PDB:5o2s, PDB:8v39]
- KRAS x2, SOS1 [PDB; PDB:6epp, PDB:8be5, PDB:7kfz, PDB:6epl, PDB:8be4, PDB:6epo, PDB:6epm, PDB:6epn]
- KRAS, APOA1 x2 [PDB; PDB:6ccx, PDB:6w4e, PDB:7rsc, PDB:2msc, PDB:6cch, PDB:6cc9, PDB:2msd, PDB:6w4f]
- KRAS x4, RAF1 x4 [PDB; PDB:6xha, PDB:8epw, PDB:6xgv, PDB:8t75, PDB:6xgu, PDB:6xi7, PDB:6xhb, PDB:8t74]